Retinaldehyde-binding protein 1 (gene RLBP1, UniProt P10123, BMDBP01963)

Organism: Bos taurus
Type: enzyme
General function: Involved in retinol binding
Specific function: Soluble retinoid carrier essential the proper function of both rod and cone photoreceptors. Participates in the regeneration of active 11-cis-retinol and 11-cis-retinaldehyde, from the inactive 11-trans products of the rhodopsin photocycle and in the de novo synthesis of these retinoids from 11-trans metabolic precursors. The cycling of retinoids between photoreceptor and adjacent pigment epithelium cells is known as the 'visual cycle'.

Associated metabolites:
Vitamin A